# (2E,4Z)-2,4-Dienoyl-CoA
KEGG compound C22258

[Properties]
* Formula: C26H39N7O17P3SR

[Reactions]
* trans-2,3-Dehydroacyl-CoA + NADP+ <=> (2E,4Z)-2,4-Dienoyl-CoA + NADPH + H+ (R12620, EC 1.3.1.34)
* (3E)-3-Enoyl-CoA + NADP+ <=> (2E,4Z)-2,4-Dienoyl-CoA + NADPH + H+ (R12630, EC 1.3.1.124)

[Comment]
* Generic compound in reaction hierarchy
